testosterone and androsterone degradation to androstendione (aerobic) (MetaCyc pathway; reactions matched in BKMS-react)

1. androsterone + NADP+ = 5alpha-androstane-3,17-dione + NADPH + H+
   enzyme: all-trans-retinol dehydrogenase (NAD+) (EC 1.1.1.105) [Homo sapiens ADH1B, ADH4, ADH7, HSD17B13, DHRS9, DHRS7C, HSD17B6, RDH16, SDR16C5; Mus musculus Adh4, Adh7, Hsd17b13, Dhrs9, Dhrs7c, Hsd17b6, Rdh16, Rdh7, Sdr16c5]; indanol dehydrogenase (EC 1.1.1.112) [Homo sapiens AKR1C1, AKR1C2]; carbonyl reductase (NADPH) (EC 1.1.1.184) [Homo sapiens CBR1, CBR3, DHRS4; Mus musculus Cbr1, Cbr2, Cbr3, Dhrs4]; alcohol dehydrogenase (NADP+) (EC 1.1.1.2) [Homo sapiens AKR1A1, AKR7A3; Mus musculus Akr1a1; Saccharomyces cerevisiae S288C ADH6, ADH7, YPR1; Escherichia coli K-12 ahr, dkgA, dkgB, gpr, yahK, yeaE, yqhD]; 3(or 17)alpha-hydroxysteroid dehydrogenase (EC 1.1.1.209) [Homo sapiens AKR1C1, AKR1C2, AKR1C4, DHRS9, HSD17B6, RDH16, RDH5; Mus musculus Akr1c21, Dhrs9, Hsd17b6, Rdh16, Rdh5]; aldose reductase (EC 1.1.1.21) [Homo sapiens AKR1B1; Mus musculus Akr1b7, Akr1b8, Akr1b1; Saccharomyces cerevisiae S288C GRE3]; 3alpha-hydroxysteroid 3-dehydrogenase (Re-specific) (EC 1.1.1.213); 3alpha-hydroxysteroid 3-dehydrogenase (EC 1.1.1.357) [Homo sapiens AKR1C1, AKR1C2, AKR1C3, AKR1C4]; 3alpha-hydroxysteroid 3-dehydrogenase (Si-specific) (EC 1.1.1.50); trans-1,2-dihydrobenzene-1,2-diol dehydrogenase (EC 1.3.1.20) [Homo sapiens AKR1C1, AKR1C2, DHDH; Mus musculus Dhdh]
   note: natural substrates
   ids: KEGG R02477; MetaCyc 1.1.1.209-RXN; SABIO-RK 2409; BRENDA BR29252,BS372395
2. androsterone + NAD+ = 5alpha-androstane-3,17-dione + NADH + H+
   enzyme: all-trans-retinol dehydrogenase (NAD+) (EC 1.1.1.105) [Homo sapiens ADH1B, ADH4, ADH7, HSD17B13, DHRS9, DHRS7C, HSD17B6, RDH16, SDR16C5; Mus musculus Adh4, Adh7, Hsd17b13, Dhrs9, Dhrs7c, Hsd17b6, Rdh16, Rdh7, Sdr16c5]; indanol dehydrogenase (EC 1.1.1.112) [Homo sapiens AKR1C1, AKR1C2]; carbonyl reductase (NADPH) (EC 1.1.1.184) [Homo sapiens CBR1, CBR3, DHRS4; Mus musculus Cbr1, Cbr2, Cbr3, Dhrs4]; 3(or 17)alpha-hydroxysteroid dehydrogenase (EC 1.1.1.209) [Homo sapiens AKR1C1, AKR1C2, AKR1C4, DHRS9, HSD17B6, RDH16, RDH5; Mus musculus Akr1c21, Dhrs9, Hsd17b6, Rdh16, Rdh5]; 3beta(or 20alpha)-hydroxysteroid dehydrogenase (EC 1.1.1.210) [Homo sapiens HSD3B1, AKR1C1, AKR1C3, AKR1C4, HSD17B7; Mus musculus Hsd3b1, Hsd3b4, Hsd3b5, Hsd17b7]; 3alpha-hydroxysteroid 3-dehydrogenase (Re-specific) (EC 1.1.1.213); 3alpha(17beta)-hydroxysteroid dehydrogenase (NAD+) (EC 1.1.1.239) [Homo sapiens AKR1C3, HSD17B2, HSD17B8, HSD17B6, HSD17B10; Mus musculus Hsd17b2, Hsd17b8, Hsd17b6, Hsd17b10]; 3-hydroxyacyl-CoA dehydrogenase (EC 1.1.1.35) [Homo sapiens EHHADH, HSD17B10, HADH; Mus musculus Ehhadh, Hsd17b10, Hadh; Escherichia coli K-12 fadB, fadJ; Arabidopsis thaliana AIM1, MFP2; Bacillus subtilis subsp. subtilis str. 168 fadN]; 3alpha-hydroxysteroid 3-dehydrogenase (EC 1.1.1.357) [Homo sapiens AKR1C1, AKR1C2, AKR1C3, AKR1C4]; 3alpha-hydroxysteroid 3-dehydrogenase (Si-specific) (EC 1.1.1.50); 3(or 17)beta-hydroxysteroid dehydrogenase (EC 1.1.1.51) [Homo sapiens AKR1C1, AKR1C2, AKR1C4, HSD17B1; Mus musculus Hsd17b1]
   note: natural substrates
   ids: KEGG R02476; MetaCyc 1.1.1.209-RXN_WOP; SABIO-RK 2408; BRENDA BR29252_WOP,BS186973
3. testosterone + NAD+ = androst-4-ene-3,17-dione + NADH + H+
   enzyme: indanol dehydrogenase (EC 1.1.1.112) [Homo sapiens AKR1C1, AKR1C2]; 3beta(or 20alpha)-hydroxysteroid dehydrogenase (EC 1.1.1.210) [Homo sapiens HSD3B1, AKR1C1, AKR1C3, AKR1C4, HSD17B7; Mus musculus Hsd3b1, Hsd3b4, Hsd3b5, Hsd17b7]; 3alpha(17beta)-hydroxysteroid dehydrogenase (NAD+) (EC 1.1.1.239) [Homo sapiens AKR1C3, HSD17B2, HSD17B8, HSD17B6, HSD17B10; Mus musculus Hsd17b2, Hsd17b8, Hsd17b6, Hsd17b10]; 3alpha-hydroxysteroid 3-dehydrogenase (EC 1.1.1.357) [Homo sapiens AKR1C1, AKR1C2, AKR1C3, AKR1C4]; 3(or 17)beta-hydroxysteroid dehydrogenase (EC 1.1.1.51) [Homo sapiens AKR1C1, AKR1C2, AKR1C4, HSD17B1; Mus musculus Hsd17b1]; 17beta-estradiol 17-dehydrogenase (EC 1.1.1.62) [Homo sapiens AKR1C1, AKR1C2, AKR1C3, AKR1C4, HSD17B11, HSD17B12, HSD17B13, HSD17B1, HSD17B2, HSD17B3, HSD17B7, HSD17B8; Mus musculus Hsd17b11, Hsd17b12, Hsd17b13, Hsd17b1, Hsd17b2, Hsd17b3, Hsd17b7, Hsd17b8, Dhrs11, Hsd17b6, Hsd17b10]; testosterone 17beta-dehydrogenase (NADP+) (EC 1.1.1.64) [Homo sapiens AKR1B15, AKR1C3, HSD17B3; Mus musculus Hsd17b3]
   note: NADP+ (see R01838); natural substrates
   ids: KEGG R01836; MetaCyc 1.1.1.51-RXN_WOP,TESTOSTERONE-17-BETA-DEHYDROGENASE-RXN; SABIO-RK 1915; BRENDA BR29275
4. testosterone + NADP+ = androstenedione + NADPH + H+
   enzyme: 11beta-hydroxysteroid dehydrogenase (EC 1.1.1.146) [Homo sapiens HSD11B1; Mus musculus Hsd11b1; Arabidopsis thaliana HSD1]; estradiol 17alpha-dehydrogenase (EC 1.1.1.148); carbonyl reductase (NADPH) (EC 1.1.1.184) [Homo sapiens CBR1, CBR3, DHRS4; Mus musculus Cbr1, Cbr2, Cbr3, Dhrs4]; alcohol dehydrogenase (NADP+) (EC 1.1.1.2) [Homo sapiens AKR1A1, AKR7A3; Mus musculus Akr1a1; Saccharomyces cerevisiae S288C ADH6, ADH7, YPR1; Escherichia coli K-12 ahr, dkgA, dkgB, gpr, yahK, yeaE, yqhD]; 3(or 17)alpha-hydroxysteroid dehydrogenase (EC 1.1.1.209) [Homo sapiens AKR1C1, AKR1C2, AKR1C4, DHRS9, HSD17B6, RDH16, RDH5; Mus musculus Akr1c21, Dhrs9, Hsd17b6, Rdh16, Rdh5]; 3alpha-hydroxysteroid 3-dehydrogenase (Re-specific) (EC 1.1.1.213); 3alpha(17beta)-hydroxysteroid dehydrogenase (NAD+) (EC 1.1.1.239) [Homo sapiens AKR1C3, HSD17B2, HSD17B8, HSD17B6, HSD17B10; Mus musculus Hsd17b2, Hsd17b8, Hsd17b6, Hsd17b10]; 3alpha-hydroxysteroid 3-dehydrogenase (Si-specific) (EC 1.1.1.50); 3(or 17)beta-hydroxysteroid dehydrogenase (EC 1.1.1.51) [Homo sapiens AKR1C1, AKR1C2, AKR1C4, HSD17B1; Mus musculus Hsd17b1]; 17beta-estradiol 17-dehydrogenase (EC 1.1.1.62) [Homo sapiens AKR1C1, AKR1C2, AKR1C3, AKR1C4, HSD17B11, HSD17B12, HSD17B13, HSD17B1, HSD17B2, HSD17B3, HSD17B7, HSD17B8; Mus musculus Hsd17b11, Hsd17b12, Hsd17b13, Hsd17b1, Hsd17b2, Hsd17b3, Hsd17b7, Hsd17b8, Dhrs11, Hsd17b6, Hsd17b10]; testosterone 17beta-dehydrogenase (NADP+) (EC 1.1.1.64) [Homo sapiens AKR1B15, AKR1C3, HSD17B3; Mus musculus Hsd17b3]
   note: NAD+ (see R01836); natural substrates
   ids: KEGG R01838; MetaCyc 1.1.1.51-RXN,1.1.1.64-RXN; SABIO-RK 1917; BRENDA BR29315
5. 5alpha-Androstane-3,17-dione + Acceptor <=> Androstenedione + Reduced acceptor
   enzyme: 3-oxo-5alpha-steroid 4-dehydrogenase (acceptor) (EC 1.3.99.5)
   note: A flavoprotein. This bacterial enzyme, characterized from |FRAME: TAX-285|, is involved in androsterone degradation. cf. |FRAME: 1.3.99.5-RXN "EC 1.3.1.22, 3-oxo-5α-steroid 4-dehydrogenase (NADP+)"|.; natural substrates, generic
   ids: KEGG R01834; MetaCyc RXN-12124
Gene names in square brackets are Swiss-Prot proteins with that EC number.